iJN1463: Alternate Carbon and Nitrogen source, Amines and Polyamines Metabolism
Organism: Pseudomonas putida KT2440
40 reactions and 49 genes.

1. N-carbamoylputrescine amidohydrolase
   N-Carbamoylputrescine + 2 H2O + 2 H+ → Bicarbonate + Ammonium + Putrescine  (cytosol)
   Genes: aphA [PP_5340]
   MetaNetX MNXR96483

2. Gamma glutamyl putrescine synthase, EC 6.3.1.11
   ATP + L-Glutamate + Putrescine → ADP + Gamma-glutamyl-putrescine + H+ + Phosphate  (cytosol)
   Genes: PP_3148 or PP_4399 or PP_4547 or spuB [PP_5183] or spuI [PP_5184] or puuA-II [PP_5299] or puuA-I [PP_2178]
   MetaNetX MNXR100132

3. Gamma glutamyl putrescine oxidase
   Gamma-glutamyl-putrescine + H2O + O2 → Gamma-glutamyl-gamma-butyraldehyde + Hydrogen peroxide + Ammonium  (cytosol)
   Genes: puuB [PP_2448] or PP_3146 or PP_4548 or PP_4020 or PP_5273
   MetaNetX MNXR100131

4. Gamma glutamyl gamma aminobutyric acid dehydrogenase
   Gamma-glutamyl-gamma-butyraldehyde + H2O + NAD+ ⇌ Gamma-glutamyl-gamma aminobutyric acid + 2 H+ + NADH  (cytosol)
   Genes: kauB [PP_5278]

5. Gamma-glutamyl-gamma-aminobutyric acid hydrolase, EC 3.5.1.94
   Gamma-glutamyl-gamma aminobutyric acid + H2O → 4-Aminobutanoate + L-Glutamate  (cytosol)
   Genes: PP_3598 or PP_5298 or spuA [PP_2179] or PP_1842
   Rhea 19740, 19739; KEGG R07419; MetaNetX MNXR100114

6. Gamma glutamyl cadaverine synthase
   1,5-Diaminopentane + ATP + L-Glutamate → ADP + Gamma glutamyl cadaverine synthase + H+ + Phosphate  (cytosol)
   Genes: PP_3148 or spuI [PP_5184] or PP_4399 or puuA-I [PP_2178] or puuA-II [PP_5299] or spuB [PP_5183] or PP_4547

7. Gamma glutamyl cadaverine oxidase
   Gamma glutamyl cadaverine synthase + H2O + O2 → Gamma glutamyl delta Aminopentanal + Hydrogen peroxide + Ammonium  (cytosol)
   Genes: puuB [PP_2448] or PP_4548 or PP_3146 or PP_5273 or PP_4020

8. Gamma glutamyl delta aminovalerate dehydrogenase
   Gamma glutamyl delta Aminopentanal + H2O + NAD+ ⇌ Gamma glutamyl gamma delta Aminovalerate acid + 2 H+ + NADH  (cytosol)
   Genes: kauB [PP_5278]

9. Gamma glutamyl delta amino valeric acid hydrolase
   Gamma glutamyl gamma delta Aminovalerate acid + H2O → 5-Aminopentanoate + L-Glutamate  (cytosol)
   Genes: PP_3598 or PP_5298 or spuA [PP_2179] or PP_1842

10. Gamma glutamyl diaminopropane synthase
   1 3 Diaminopropane + ATP + L-Glutamate → ADP + Gamma glutamyl diaminopropane + H+ + Phosphate  (cytosol)
   Genes: PP_4547 or PP_3148 or spuI [PP_5184] or spuB [PP_5183] or puuA-II [PP_5299] or puuA-I [PP_2178] or PP_4399

11. Gamma glutamyl diaminopropane oxidase
   Gamma glutamyl diaminopropane + H2O + O2 → Gamma glutamyl beta Aminopropion aldehyde + Hydrogen peroxide + Ammonium  (cytosol)
   Genes: PP_4548

12. Gamma glutamyl beta aminopropionate dehydrogenase
   Gamma glutamyl beta Aminopropion aldehyde + H2O + NAD+ ⇌ Gamma glutamyl gamma beta Aminopropionate + 2 H+ + NADH  (cytosol)
   Genes: kauB [PP_5278]

13. Gamma glutamyl beta aminopropionic acid hydrolase
   Gamma glutamyl gamma beta Aminopropionate + H2O → Beta-Alanine + L-Glutamate  (cytosol)
   Genes: PP_3598 or spuA [PP_2179] or PP_1842 or PP_5298

14. Gamma glutamyl spermidine synthase
   ATP + L-Glutamate + Spermidine → ADP + Gamma glutamyl spermidine + H+ + Phosphate  (cytosol)
   Genes: PP_3148

15. Gamma glutamyl spermidine oxidase
   Gamma glutamyl spermidine + H2O + O2 → 1 3 Diaminopropane + Gamma-glutamyl-gamma-butyraldehyde + Hydrogen peroxide  (cytosol)
   Genes: PP_3146 or PP_4020 or PP_4548 or puuB [PP_2448] or PP_5273

16. Putrescine Transaminase, EC 2.6.1.29, 2.6.1.82
   2-Oxoglutarate + Putrescine → 4-Aminobutanal + L-Glutamate  (cytosol)
   Genes: spuC-II [PP_5182] or spuC-I [PP_2180]
   Rhea 23817, 23819; KEGG R01155; MetaNetX MNXR103337

17. Aminobutyraldehyde dehydrogenase, EC 1.2.1.19, 1.2.1.3, 1.2.1.-
   4-Aminobutanal + H2O + NAD+ → 4-Aminobutanoate + 2 H+ + NADH  (cytosol)
   Genes: kauB [PP_5278] or patD [PP_1481] or prr [PP_2801]
   Rhea 19108, 19105; KEGG R02549; MetaNetX MNXR95191

18. Putrescine Transaminase  pyruvate
   Putrescine + Pyruvate → 4-Aminobutanal + L-Alanine  (cytosol)
   Genes: spuC-II [PP_5182] or spuC-I [PP_2180]

19. CHOLINE-SULFATASE-RXN, EC 3.1.6.6
   Choline sulfate + H2O → Choline + H+ + Sulfate  (cytosol)
   Genes: betC [PP_0077]
   Rhea 20820, 20823; KEGG R01028; MetaNetX MNXR96704

20. Choline dehydrogenase, EC 1.1.1.1
   Choline + NAD+ → Betaine aldehyde + H+ + NADH  (cytosol)
   Genes: betA-II [PP_5064]
   Rhea 33054, 33052; KEGG R08557; MetaNetX MNXR96697

21. Betaine-aldehyde dehydrogenase, EC 1.2.1.8
   Betaine aldehyde + H2O + NAD+ → Glycine betaine + 2 H+ + NADH  (cytosol)
   Genes: betB [PP_5063]
   Rhea 15305, 15306; KEGG R02565; MetaNetX MNXR96237

22. Glycine betaine demethylase
   Glycine betaine + H2O + O2 → N,N-Dimethylglycine + Formaldehyde + Hydrogen peroxide  (cytosol)
   Genes: dgcA [PP_0310] and dgcB [PP_0311]

23. Dimethylglycine dehydrogenase
   N,N-Dimethylglycine + H2O + NAD+ ⇌ Formaldehyde + H+ + NADH + Sarcosine  (cytosol)
   Genes: gbcA [PP_0315] and gbcB [PP_0316]

24. Sarcosine oxidase, EC 1.5.3.1
   H2O + O2 + Sarcosine → Formaldehyde + Glycine + Hydrogen peroxide  (cytosol)
   Genes: soxB [PP_0323] and soxD [PP_0324] and soxA [PP_0325] and soxG [PP_0326]
   Rhea 13315, 13314; KEGG R00610; MetaNetX MNXR104272

25. Sarcosine oxidase  tetrahydrofolate dependent
   O2 + Sarcosine + 5,6,7,8-Tetrahydrofolate → Glycine + Hydrogen peroxide + 5,10-Methylenetetrahydrofolate  (cytosol)
   Genes: soxB [PP_0323] and soxD [PP_0324] and soxA [PP_0325] and soxG [PP_0326]

26. Betaine-aldehyde dehydrogenase, EC 1.2.1.8
   Betaine aldehyde + H2O + NADP+ → Glycine betaine + 2 H+ + NADPH  (cytosol)
   Genes: betB [PP_5063]
   Rhea 30070, 30069; KEGG R02566; MetaNetX MNXR96238

27. Creatinase
   Creatine cytosol + H2O → Sarcosine + Urea  (cytosol)
   Genes: creA [PP_3667]

28. Carnitine 3 dehydrogenase
   L-Carnitine + NAD+ → 3 dehydrocarnitine + H+ + NADH  (cytosol)
   Genes: lcdH [PP_0302]

29. 3 oxoacid CoA transferase  Succinyl CoA dehydrocarnitine
   3 dehydrocarnitine + Succinyl-CoA → 3 dehydrocarnitine coenzyme A + Succinate  (cytosol)
   Genes: atoA [PP_3122] and atoB [PP_3123]

30. Glycine betaine CoA C acetyltransferase
   CoA + 3 dehydrocarnitine coenzyme A ⇌ Acetyl-CoA + Glycine betaine coenzyme A  (cytosol)
   Genes: fadA [PP_2051] or yqeF [PP_4636] or PP_0303

31. Glycine betaine CoA thioesterase
   Glycine betaine coenzyme A + H2O → CoA + Glycine betaine + H+  (cytosol)
   Genes: PP_0301

32. Creatinine iminohydrolase
   Creatinine + H2O + H+ → N Methylhydantoin + Ammonium  (cytosol)
   Genes: codA [PP_3189]

33. N methylhydantoinase  ATP hydrolysing
   ATP + 2 H2O + N Methylhydantoin → N Carbamoylsarcosine + ADP + 2 H+ + Phosphate  (cytosol)
   Genes: oplA [PP_3515] and oplB [PP_3514]

34. N carbamoylsarcosine amidohydrolase
   N Carbamoylsarcosine + H2O + 2 H+ → CO2 + Ammonium + Sarcosine  (cytosol)
   Genes: nicF [PP_3941]

35. Ethanolamine ammonia-lyase, EC 4.3.1.7
   Ethanolamine → Acetaldehyde + Ammonium  (cytosol)
   Genes: eutB [PP_0543] and eutC [PP_0542]
   Rhea 15313, 15314; KEGG R00749; MetaNetX MNXR97968

36. Guanidinoacetase
   Guanidinoacetate + H2O → Glycine + Urea  (cytosol)

37. Guanidinovalerate amidinohydrolase
   Delta Guanidinovaleric acid + H2O → 5-Aminopentanoate + Urea  (cytosol)

38. Nalpha-(beta-alanyl)-L-histidine hydrolase IR
   L-Carnosine + H2O → Beta-Alanine + L-Histidine  (cytosol)
   Genes: PP_3844 or PP_0203
   MetaNetX MNXR100638

39. 5-Oxoproline amidohydrolase (ATP-hydrolysing) (ir), EC 3.5.2.9
   5-Oxoproline + ATP + 2 H2O → ADP + L-Glutamate + H+ + Phosphate  (cytosol)
   Genes: oplA [PP_3515] and oplB [PP_3514]
   Rhea 10348, 10349; KEGG R00251; MetaNetX MNXR138674

40. 1 4 diguanidinobutane amidinohydrolase
   1 4 Diguanidinobutane + H2O → Agmatine + Urea  (cytosol)